Organism: Human betacoronavirus 2c EMC/2012
Assembly: Heteroheptamer

Components:
1. the complex MERS-CoV cleaved Spike protein complex (CPX-5767), 1 copy
2. DPP4 (Dipeptidyl peptidase 4, UniProt P27487), 1 copy

All protein subunits: DPP4, S
Disease: Coronavirus infectious disease [EFO:0007224]: results in infection in animals and humans, has material basis in coronaviruses, which are transmitted by droplet spread of respiratory secretions or transmitted by ingestion of contaminated food.
PDB structures: 4kr0
Evidence: physical interaction evidence used in manual assertion (ECO:0000353); intact:EBI-16063802
References: PMID 23835475, PMID 23831647, PMID 32288963

Complex: MERS-CoV Spike - human DPP4 receptor complex
Complex Portal accession: CPX-5769

Binding of MERS coronavirus Spike protein to human receptor DPP4 facilitates virus entry into host cell.

Gene Ontology: receptor-mediated virion attachment to host cell (GO:0046813); membrane fusion (GO:0061025); receptor-mediated endocytosis of virus by host cell (GO:0019065); viral entry into host cell (GO:0046718)